# Coagulation factor IX (gene F9, UniProt P00740, HMDBP01730); also called Christmas factor, Coagulation factor IXa heavy chain, Coagulation factor IXa light chain, PTC, Plasma thromboplastin component

Organism: Homo sapiens
EC: 3.4.21.22
Location: Secreted
General function: Involved in calcium ion binding
Specific function: Factor IX is a vitamin K-dependent plasma protein that participates in the intrinsic pathway of blood coagulation by converting factor X to its active form in the presence of Ca(2+) ions, phospholipids, and factor VIIIa
Domains: Trypsin (PF00089), EGF (PF00008), Gla (PF00594)

## Pathways
Acenocoumarol Action Pathway (SMP00269); Alteplase Action Pathway (SMP00280); Aminocaproic Acid Action Pathway (SMP00286); Anistreplase Action Pathway (SMP00281); Aprotinin Action Pathway (SMP00288); Ardeparin Action Pathway (SMP00275); Argatroban Action Pathway (SMP00276); Bivalirudin Action Pathway (SMP00277); Coagulation (SMP00586); Dicoumarol Action Pathway (SMP00656); Dicumarol Action Pathway (SMP00270); Enoxaparin Action Pathway (SMP00272); Fondaparinux Action Pathway (SMP00273); Heparin Action Pathway (SMP00274); Lepirudin Action Pathway (SMP00278); Phenindione Action Pathway (SMP00655); Phenprocoumon Action Pathway (SMP00271); Reteplase Action Pathway (SMP00285); Streptokinase Action Pathway (SMP00282); Tenecteplase Action Pathway (SMP00283); Tranexamic Acid Action Pathway (SMP00287); Urokinase Action Pathway (SMP00284); Warfarin Action Pathway (SMP00268); Ximelagatran Action Pathway (SMP00279)

## Associated metabolites
Calcium; Menadione (PMID 17348045)

## Gene Ontology
Component: extracellular region
Function: endopeptidase activity; serine-type endopeptidase activity; ion binding; peptidase activity, acting on l-amino acid peptides; peptidase activity; cation binding; metal ion binding; binding; catalytic activity; hydrolase activity; calcium ion binding
Process: hemostasis; protein metabolic process; proteolysis; multicellular organismal process; metabolic process; regulation of body fluid levels; blood coagulation; macromolecule metabolic process

## References
PMID 14702039, PMID 15489334, PMID 15772651, PMID 10391209, PMID 6959130, PMID 6687940, PMID 6329734, PMID 2994716, PMID 3857619, PMID 8295821, PMID 6089357, PMID 2592373, PMID 3340835, PMID 8236150, PMID 6688526, PMID 659613, PMID 6425296, PMID 2511201, PMID 2129367, PMID 1517205, PMID 8172892, PMID 11133752, PMID 7713897, PMID 7547952, PMID 8663165, PMID 9047312, PMID 1854745, PMID 1304885, PMID 7606779, PMID 10467148, PMID 2743975, PMID 1634040, PMID 8392713, PMID 6603618, PMID 3009023, PMID 3790720, PMID 3401602, PMID 3243764, PMID 2713493, PMID 2714791, PMID 2773937, PMID 2775660, PMID 2753873, PMID 2738071, PMID 2472424, PMID 2339358, PMID 2372509, PMID 2162822, PMID 1958666, PMID 1902289, PMID 1346975, PMID 1615485, PMID 8257988, PMID 8076946, PMID 8199596, PMID 7981722, PMID 8680410, PMID 8833911, PMID 9222764, PMID 9590153, PMID 9452115, PMID 9600455, PMID 10698280, PMID 10094553, PMID 11122099, PMID 12588353, PMID 12604421, PMID 19846852